MetaCyc pathway: trans-4-hydroxy-L-proline degradation I

5 reactions in ModelSEED biochemistry, ordered through shared intermediates.

1. rxn46807 | unnamed reaction | trans-4-Hydroxy-L-proline + ETR-Quinones <=> H+ + 3-Hydroxy-L-1-pyrroline-5-carboxylate + ETR-Quinols | EC 1.5.5.3
2. rxn03070 | R04443 | H2O + H+ + 3-Hydroxy-L-1-pyrroline-5-carboxylate <=> L-4-Hydroxyglutamatesemialdehyde
3. rxn30330 | L-4-hydroxyglutamate semialdehyde dehydrogenase, mitochondrial | H2O + NAD + L-4-Hydroxyglutamatesemialdehyde => NADH + 2 H+ + L-erythro-4-Hydroxyglutamate | EC 1.5.1.12; dG'0 -8.6 +/- 0.4 kcal/mol (eQuilibrator)
4. rxn18921 | 4-hydroxy-L-glutamate:2-oxoglutarate aminotransferase | 2-Oxoglutarate + L-erythro-4-Hydroxyglutamate <=> L-Glutamate + 4-Hydroxy-2-oxoglutarate | EC 2.6.1.23; dG'0 -2.6 +/- 0.6 kcal/mol (eQuilibrator)
5. rxn00328 | 4-hydroxy-2-oxoglutarate glyoxylate-lyase (pyruvate-forming) | 4-Hydroxy-2-oxoglutarate <=> Pyruvate + Glyoxalate | EC 4.1.3.16, 4.1.3.42; dG'0 2.8 +/- 0.4 kcal/mol (openTECR)

Classes: hydroxy-L-proline Degradation; Other Amino Acid Degradation; Amino Acid Degradation; Degradation/Utilization/Assimilation